Caption: Role of PTEN in PI3K/AKT/mTOR signaling and cell proliferation following growth factor binding to its receptor. Growth factors such as epidermal growth factor (EGF) and insulin-like growth factor (IGF) bind to receptor tyrosine kinases (RTKs). Ligand-induced receptor dimerization and subsequent autophosphorylation of distinct tyrosine residues creates docking sites for various membrane targets via distinct adaptor molecules. Depicted here is the lipid kinase PI3K (phosphoinositide 3-kinase), consisting of regulatory subunit p85 and catalytic subunit p110, that phosphorylates PIP2 to generate the second messenger PIP3. Increase in cellular PIP3 levels results in the recruitment and activation of protein kinase AKT, thus initiating diverse cellular pathways leading to increase in proliferation, migration, gene transcription, cell cycle progression, and cell survival and changes in cell metabolism. For brevity, only the mTOR/S6K components of the pathway are shown here. Active small GTPase K-Ras also acts on PI3K and activates the mTOR pathway. Hyperactivation of the mTOR pathway causes aberrant cell proliferation and cancer. Therefore, PTEN, a lipid phosphatase, continuously removes a 3′-position phosphate group (P) in the inositol ring and converts PIP3 to PIP2. Decrease in PIP3 levels keeps the signaling via the PI3K/AKT/mTOR pathway in check. Later, PIP2 is hydrolyzed by phospholipase Cb (PLCb) to diacylglycerol (DAG) and inositol triphosphate (IP3); both molecules are involved in distinct calcium-dependent signaling events. Thus, since PTEN plays a central role in cell physiology and growth by regulating a myriad of downstream signaling events, understanding PTEN structure and its correlation to function is critical to modulating PTEN activity via targeted molecular therapies.
Paper: Pathological Unfoldomics of Uncontrolled Chaos: Intrinsically Disordered Proteins and Human Diseases. Vladimir N. Uversky, et al. Chem Rev. ;114(13):6844-6879. PMC4100540, Figure 9
Pathway figure: Role of PTEN in PI3K/AKT/mTOR signaling and cell proliferation following growth factor binding to its receptor
